MNXR147369: reaction in the MetaNetX namespace

Reaction: D-glutamate (MNXM331) + Peptide (MNXM729064) = N(5)-D-glutamino group (MNXM738966)
Not balanced or not checked.
Compounds:
- D-glutamate (MNXM331; chebi:29986), C5H8NO4, charge -1, SMILES [NH3+][C@H](CCC(=O)[O-])C(=O)[O-]
- Peptide (MNXM729064; keggC:C00012), C4H6N2O3*2, charge 0, SMILES [*]C(N)C(=O)NC([*])C(=O)O
- N(5)-D-glutamino group (MNXM738966; chebi:32676), C5H9N2O3*, charge 0, SMILES [*]NC(=O)CC[C@@H](N)C(=O)O

The same reaction in each source database:
- KEGG R01578: D-Glutamate + Peptide <=> D-Glutamyl-peptide
